RPL10 (SGD:S000004065)
Organism: Saccharomyces cerevisiae S288C
Type: Gene Ontology causal activity model

Annotated activities:
- RPL10 acts in ribosomal large subunit assembly [mutant phenotype: PMID 9580698]
- RPL10 acts in cytoplasmic translation [curator inference: PMID 11983894]
- RPL10 acts in translational termination [mutant phenotype: PMID 18824477]
- RPL10 has structural constituent of ribosome [curator inference: PMID 11983894]
Other statements:
- RPL10 (part of cytosolic large ribosomal subunit) [direct assay: PMID 11983894]